INAVA
Organism: Homo sapiens
Identifier: Q3KP66
Protein name: Innate immunity activator protein

Regulation collected from pathway and interaction resources:
1. Binding partners, no direction known: CYTH1 [HINT, IntAct; PMID 29420262, 30355448, 33961781]; CYTH2 [HINT, IntAct; PMID 29420262, 30355448, 33961781]

Intercellular roles and location: intracellular